Pathway figure: Model for synapse stabilizing effects of MAPK signaling
Paper: Molecular mechanisms that enhance synapse stability despite persistent disruption of the spectrin/ankyrin/microtubule cytoskeleton. Catherine M. Massaro, et al. J Cell Biol. 2009 Oct 5;187(1):101-117. PMC2762090, Figure 9
Candidate Homo sapiens genes, from OCR of the figure and alias matching: MAPK10, JUN, FOS, MAPK9, MAPK8

Caption: Model for synapse stabilizing effects of MAPK signaling. (A–C) Effects of stress on MAPK signaling. (A) In the absence of cellular stress this JNK-Fos pathway is at steady state (shown in black) and is not necessary for endogenous synapse stability. (B) Acute cellular stress (e.g., cytoskeletal disruption) induces activation (shown in red) of JNK and Fos, which enhances synapse stabilization. The elevation of Fos is transient. (C) In the presence of a persistent cellular stress, negative feedback via the phosphatase Puckered prevents reactivation of Fos and the neuron switches toward a state that favors disassembly or instability. (D–F) Experimental manipulations (shown in blue) that result in enhanced synapse stability in the presence of a persistent cellular stress. (D) Fos overexpression results in enhanced stability. (E) Loss of Puckered-dependent feedback inhibition promotes synapse stability, likely through enhanced Fos activity. (F) Loss of Highwire potentiates upstream MAPK signaling, acting through Fos to promote synapse stability.
